Linolenate (cpd03850) in ModelSEED biochemistry

formula C18H29O2, charge -1, mass 277.0; SMILES CC/C=C\C/C=C\C/C=C\CCCCCCCC(=O)[O-]; InChIKey DTOSIQBPPRVQHS-PDBXOOCHSA-M

Synonyms: (9,12,15)-linolenate; (9,12,15)-linolenic acid; (9Z,12Z,15Z)-Octadecatrienoic acid; (9Z,12Z,15Z)-octadeca-9,12,15-trienoate; (9Z,12Z,15Z)-octadecatrienoate; 9,12,15-Octadecatrienoic acid; 9Z,12Z,15Z-octadecatrienoate; 9Z,12Z,15Z-octadecatrienoic acid

KEGG C06427; MetaCyc LINOLENIC_ACID; ChEBI 32387

Formed in:
- H2O + Lecithin <=> 2-Lysolecithin + Linolenate (rxn07649, EC 3.1.1.4)
- H2O + Lecithin <=> 3-Lysolecithin + Linolenate (rxn07650, EC 3.1.1.32)
- H2O + alpha-Linolenoyl-CoA => CoA + H+ + Linolenate (rxn11713, EC 3.1.2.2)
- PPi + AMP + alpha-Linolenoyl-CoA <=> ATP + CoA + Linolenate (rxn20045, EC 6.2.1.3)
- O2 + Linoleate + Donor-H2 <=> 2 H2O + Linolenate + Acceptor (rxn23165)
- H2O + Lecithin <=> Linolenate + 2-Lysophosphatidylcholines (rxn23708, EC 3.1.1.4)
- H2O + Lecithin <=> Linolenate + 1-Acylglycero-Phosphocholines (rxn28257, EC 3.1.1.4)
- H2O + NADP + 9-octadecenal <=> NADPH + 6 H+ + Linolenate (rxn36470, EC 1.2.1.5)
- H2O + NAD + 9-octadecenal <=> NADH + 6 H+ + Linolenate (rxn36471, EC 1.2.1.5)
- Linolenate [outside] <=> Linolenate [inside] (rxn39015)
- H2O + 1,2,3-tri-(9Z,12Z,15Z)-octadecatrienoylglycerol => H+ + Linolenate + 1,3-di-(9Z,12Z,15Z)-octadecatrienoylglycerol (rxn50806)
- H2O + 1,2,3-tri-(9Z,12Z,15Z)-octadecatrienoylglycerol => H+ + Linolenate + 2,3-di-(9Z,12Z,15Z)-octadecatrienoyl-sn-glycerol (rxn50807)
- H2O + 1-18:0-2-18:3-phosphatidylcholine => H+ + Linolenate + 1-18:0-lysoPC (rxn51365)
- H2O + 1-(9Z,12Z,15Z-octadecatrienoyl)-glycerol => H+ + Glycerol + Linolenate (rxn54397)
- H2O + (9Z,12Z,15Z)-octadecatrienamide => NH3 + Linolenate (rxn55369)
- H2O + Alpha-linolenoyl-groups <=> 2 H+ + Linolenate + RH (rxn57277)
Consumed in:
- O2 + Linolenate + AH2 <=> 2 H2O + A + Stearidonic acid (rxn07651, EC 1.14.19.-)
- O2 + Linolenate => 9(S)-HPOT (rxn07654, EC 1.13.11.-, 1.13.11.12)
- O2 + Linolenate => 13(S)-HPOT (rxn07659, EC 1.13.11.12)
- O2 + Linolenate => (9R,10E,12Z,15Z)-9-Hydroperoxyoctadeca-10,12,15-trienoate (rxn16651, EC 1.13.11.61)
- 2 NADPH + O2 + Linolenate => H2O + 2 NADP + 9,10-epoxyoctadeca-12,15-dienoate (rxn22454)
- 2 NADPH + O2 + Linolenate => H2O + 2 NADP + 12,13-epoxyoctadeca-9,15-dienoate (rxn22456)
- 2 NADPH + O2 + Linolenate => H2O + 2 NADP + 15,16-epoxyoctadeca-9,12-dienoate (rxn22458)
- 5 H+ + Malonyl-CoA + Linolenate <=> H2O + CoA + CO2 + ETA (rxn23186)
- H2O2 + H+ + Linolenate => 2 H2O + CO2 + 1,8,11,14-heptadecatetraene (rxn23502)
- O2 + Linolenate + Donor-H2 <=> 2 H2O + Stearidonic acid + Acceptor (rxn24839)
- O2 + H+ + Linolenate <=> (9Z,12Z,15Z)-2-hydroperoxyoctadeca-9,12,15-trienoic acid (rxn28960, EC 1.13.11.-)
- Glycerol + Linolenate <=> 3 H2O + Glyceroltrilinoleate (rxn31589)
- ATP + CoA + 6 H+ + Linolenate <=> PPi + AMP + strcoa (rxn38976, EC 6.2.1.3)
- O2 + Linolenate => (8E,10S,12Z,15Z)-10-Hydroperoxyoctadeca-8,12,15-trienoate (rxn40336)
- O2 + Linolenate + Reduced flavin <=> H2O + H+ + Flavin + 9,10-epoxyoctadeca-12,15-dienoate (rxn43577, EC 1.14.14.M33)
- O2 + Linolenate + Reduced flavin <=> H2O + H+ + Flavin + 15,16-epoxyoctadeca-9,12-dienoate (rxn46363)
- O2 + Linolenate + Reduced flavin <=> H2O + H+ + Flavin + 12,13-epoxyoctadeca-9,15-dienoate (rxn47993)
- O2 + Linolenate => 2(R)-HPOT (rxn49054)
- O2 + Linolenate => (13R)-hydroperoxy-(9Z,11E,15Z)-octadecatrienoate (rxn53107)
- O2 + Linolenate => (11R)-hydroperoxy-(9Z,12Z,15Z)-octadecatrienoate (rxn53108)
- O2 + Linolenate => (11S)-hydroperoxy-(9Z,12Z,15Z)-octadecatrienoate (rxn53149)
- O2 + Linolenate => 13-hydroperoxy-(9Z,11E,15Z)-octadecatrienoate (rxn54956)
- O2 + Linolenate + Reduced flavin <=> H+ + Flavin + 12,13-dihydroxyoctadeca-9,15-dienoate (rxn60710)